# Synovial Hypertrophy
Organism: Homo sapiens
Source: DisGeNet, disease

Members (3):
1. COL2A1, HLA-B, POMC